Pathway figure: Cardiac fibrosis
Paper: Cardiac fibrosis. Nikolaos G Frangogiannis. Cardiovasc Res. 2021 Jun 1;117(6):1450-1488. PMC8152700, F5
Automatic matches of the figure's words to Homo sapiens gene names (unchecked): GSK3B, APC, LRP6, LRP5, COL3A1, POSTN, COL1A1, CAT

Caption: The Wnt/β-catenin pathway plays an important role in cardiac fibrosis. In the absence of Wnt, cytoplasmic β-catenin is continuously degraded by the Axin complex, which involves casein kinase 1 (CK1), adenomatous polyposis coli (APC) and glycogen synthase kinase 3 (GSK3). Wnts are released in injured and remodelling myocardium and bind to Frizzled transmembrane receptors and their co-receptors LRP5/6. This complex recruits the scaffolding protein Dishevelled (Dvl) and inhibits axin-mediated β-catenin phosphorylation, which is required for ubiquitination and proteasomal degradation. Thus, through the effects of Wnts, β-catenin is stabilized and translocates to the nucleus, where it interacts with T cell Factor (TCF), regulating gene expression. Activation of β-catenin in cardiac fibroblasts has been implicated in fibrogenic signalling and in paracrine hypertrophic effects on cardiomyocytes. Secreted frizzled-related proteins (sFRP) bind to Wnts and inhibit their actions.
